Regulon: Daci_3836 regulon
Species: Delftia acidovorans SPH-1
Database: RegPrecise 3
Regulator family: GntR/Others
Regulator locus tag: Daci_3836
Regulog: Daci_3836 - Comamonadaceae
Regulator type: Transcription factor
Size: 1 genes in 1 operons
Method: comparative genomics reconstruction; positions are relative to the first gene's start codon

Regulated operons:
- Daci_3836. Site: ACTTGTGTACAAGA at -33 (score 5.2). Genes: Daci_3836: Transcriptional regulator, GntR family.
